Candidate Homo sapiens genes, from OCR of the figure and alias matching: JAK1, JAK2, JAK3, TYK2, SOAT1, STAT1, STAT2, STAT3, STAT4, STAT6, STAT5A, STAT5B, SEMA6A, IL4, IL6, IL10, CSF2, IL15, IL17A, IL18, IL1A, IL1B, TNF

Caption: Cytokines and RA pain by Simon, L.S. et al. (2021). The JAK/STAT Pathway: A Focus on Pain in Rheumatoid Arthritis. Seminars in Arthritis and Rheumatism [46].
Paper: Exploring the Novel Dimension of Immune Interactions in Pain: JAK Inhibitors’ Pleiotropic Potential. Krasimir Kraev, et al. Life (Basel). 2023 Oct;13(10):1994. PMC10608014, F1
Pathway figure: Cytokines and RA pain by Simon, L
